Retinal dystrophy with or without macular staphyloma
KEGG disease H02914
Category: Nervous system disease

Retinal dystrophy with or without macular staphyloma (RDMS) is an autosomal recessive early-onset retinal dystrophy. It has been reported that mutations in CFAP410 cause this disease. CFAP410 encodes a ciliary protein localized in the photoreceptor primary cilium, and is consequently associated with ciliary maintenance, formation, and DNA repair.

[Genes]
CFAP410 (cilia and flagella associated protein 410)

[Classification]
Human diseases in ICD-11 classification > 09 Diseases of the visual system > Disorders of the eyeball posterior segment > Disorders of the retina > 9B70  Inherited retinal dystrophies

[Cross-references]
ICD-11: 9B70
OMIM: 617547

[References]
Suga A et al. Identification of Novel Mutations in the LRR-Cap Domain of C21orf2 in Japanese Patients With Retinitis Pigmentosa and Cone-Rod Dystrophy. Invest Ophthalmol Vis Sci 57:4255-63 (2016) doi:10.1167/iovs.16-19450
Khan AO et al. C21orf2 is mutated in recessive early-onset retinal dystrophy with macular staphyloma and encodes a protein that localises to the photoreceptor primary  cilium. Br J Ophthalmol 99:1725-31 (2015) doi:10.1136/bjophthalmol-2015-307277
Chiu N et al. A homozygous in-frame duplication within the LRRCT consensus sequence of CFAP410 causes cone-rod dystrophy, macular staphyloma and short stature. Ophthalmic Genet 43:378-384 (2022) doi:10.1080/13816810.2021.2010773
